A compound

Properties
* Formula: C23H25N5O4
* Exact mass: 435.1907
* Mol weight: 435.48

Reactions
* Roquefortine F + [Reduced NADPH---hemoprotein reductase] + Oxygen <=> this compound + [Oxidized NADPH---hemoprotein reductase] + H2O (R12448, EC 1.14.14.-)

Pathways
* Staurosporine biosynthesis (map00404)
* Biosynthesis of secondary metabolites (map01110)

This compound is Neoxaline.
KEGG compound C22172

Cross-references
* CAS: 71812-10-7
* PubChem: 405226363
